MNXR159174: Metabolism (Formation/Degradation) of LeuSerTrp

Reaction: L-leucine (MNXM1106761) + L-serine (MNXM737787) + L-tryptophan (MNXM741553) = Leu-Ser-Trp (MNXM744769) + 2 H2O (WATER)
Mass and charge balanced.

The same reaction in each source database:
- BiGG LEUSERTRPr (Metabolism (Formation/Degradation) of LeuSerTrp): L-Leucine + L-Serine + L-Tryptophan = 2 H2O H2O + Leucyl-Seryl-Tryptophan
- VMH LEUSERTRPr: 2 Water + Leucyl-Seryl-Tryptophan => L-serine + L-leucine + L-tryptophan
